Data on one enzyme class from the literature (BRENDA) (part 9 of 12)
Natural substrates and products in Catharanthus roseus: 2 ferricytochrome c + NADPH -> 2 ferrocytochrome c + NADP+ + H+ [Jensen 2010]; 2 ferricytochrome P450 + NADPH -> 2 ferrocytochrome P450 + NADP+ + H+ [Jensen 2010]
Substrates and products in Catharanthus roseus: 2 ferricytochrome c + NADPH -> 2 ferrocytochrome c + NADP+ + H+ (additional electron acceptor: ferricyanide) [Madyastha 1979]; 2 ferricytochrome c + NADPH -> 2 ferrocytochrome c + NADP+ + H+ (additional electron acceptor: cytochrome P450) [Madyastha 1979]; 2 ferricytochrome c + NADPH -> 2 ferrocytochrome c + NADP+ + H+ (additional electron acceptor: 2,6-dichlorophenolindophenol) [Madyastha 1979]; NADPH + H+ + ferricytochrome c <=> NADP+ + ferrocytochrome c [Madyastha 1979]
Cofactors in Catharanthus roseus: FAD [Madyastha 1979, Jensen 2010]; FMN [Madyastha 1979, Jensen 2010]; NADPH [Madyastha 1979, Jensen 2010]
Metals and ions in Catharanthus roseus: stimulation by increasing ionic strength [Madyastha 1979]
Activators (+) in Catharanthus roseus: increasing ionic strength, increase in activity [Madyastha 1979]
Inhibitors (-) in Catharanthus roseus: cetyltrimethyl ammonium bromide [Madyastha 1979]; NADP+ (competitive inhibition) [Madyastha 1979]; p-chloromercuribenzoate [Madyastha 1979]
KM in Catharanthus roseus: 0.0057 mM for NADPH [Madyastha 1979]; 0.0078 mM for ferricytochrome c [Madyastha 1979]
Specific activity in Catharanthus roseus: 0.245 µmol/min/mg (purification by ion exchange chromatography and gel filtration, electron acceptor: dichlorophenolindophenol) [Madyastha 1979]; 1.12 µmol/min/mg (purification by ion exchange chromatography and gel filtration, electron acceptor: ferricyanide) [Madyastha 1979]; 1.429 µmol/min/mg (purification by ion exchange chromatography and gel filtration) [Madyastha 1979]; 17.14 µmol/min/mg (purification by affinity chromatography on 2',5'-ADP-Sepharose 4B) [Madyastha 1979]; 22 µmol/min/mg (in the presence of 0.005 mM FMN) [Madyastha 1979]
Localisation in Catharanthus roseus: endoplasmic reticulum [Jensen 2010]; membrane (CPR is membrane-bound) [Jensen 2010]
Source tissue in Catharanthus roseus: seedling [Madyastha 1979]; flower [Jensen 2010]; leaf [Jensen 2010]; root [Jensen 2010]; stem [Jensen 2010]
Purification in Catharanthus roseus: purified 120fold by a combination of ion exchange chromatography and gel filtration and 745fold by affinity chromatography on 2',5'-ADP-Sepharose 4B [Madyastha 1979]
Substrates and products in Spodoptera eridania: 2 ferricytochrome c + NADPH -> 2 ferrocytochrome c + NADP+ + H+ (additional electron acceptor: ferricyanide) [Crankshaw 1979]; 2 ferricytochrome c + NADPH -> 2 ferrocytochrome c + NADP+ + H+ (additional electron acceptor: neotetrazolium chloride) [Crankshaw 1979]; 2 ferricytochrome c + NADPH -> 2 ferrocytochrome c + NADP+ + H+ (additional electron acceptor: 2,6-dichlorophenolindophenol) [Crankshaw 1979]; ferricytochrome c + NADPH + H+ <=> ferrocytochrome c + NADP+ [Crankshaw 1979]
Cofactors in Spodoptera eridania: FAD (ratio FAD : FMN 1 : 1) [Crankshaw 1979]; FMN (ratio FAD : FMN 1 : 1) [Crankshaw 1979]; NADPH [Crankshaw 1979]
Activators (+) in Spodoptera eridania: menadione (slight stimulation) [Crankshaw 1979]; increasing ionic strength, increase in activity [Crankshaw 1979]
Inhibitors (-) in Spodoptera eridania: 2'-AMP (competitive inhibition) [Crankshaw 1979]; alizarin [Crankshaw 1979]; Mersalyl [Crankshaw 1979]; NADP+ (competitive inhibition) [Crankshaw 1979]; p-hydroxymercuribenzoate (presence of mercaptoethanol or NADPH provides slight protection against inhibition) [Crankshaw 1979]
KM in Spodoptera eridania: 0.013 mM for cytochrome c [Crankshaw 1979]; 0.0341 mM for NADPH (cosubstrate cytochrome c) [Crankshaw 1979]; 0.0466 mM for cytochrome c (cosubstrate NADPH) [Crankshaw 1979]
Specific activity in Spodoptera eridania: 40.5 µmol/min/mg [Crankshaw 1979]
Localisation in Spodoptera eridania: microsome [Crankshaw 1979]
Source tissue in Spodoptera eridania: midgut (of larvae, induction of larvae with pentamethylbenzene) [Crankshaw 1979]
Subunits in Spodoptera eridania: x * 70000, SDS-PAGE [Crankshaw 1979]
Molecular weight in Spodoptera eridania: 70000 Da (x * 70000, SDS-PAGE) [Crankshaw 1979]
pH optimum in Spodoptera eridania: 7.5-9 [Crankshaw 1979]
pH range in Spodoptera eridania: 6.5-9 [Crankshaw 1979]
Thermal stability in Spodoptera eridania: 36 °C (inactivation above) [Crankshaw 1979]; 40 °C (50% activity) [Crankshaw 1979]
Storage in Spodoptera eridania: -15°C, more than 1 year [Crankshaw 1979]; 0-4°C, several months [Crankshaw 1979]
Purification in Spodoptera eridania: column chromatography on Sephadex G-100 and DEAE-cellulose [Crankshaw 1979]
Reaction and mechanism in Gallus gallus: NADPH + oxidized hemoprotein = NADP+ + reduced hemoprotein + H+ (kinetic mechanism, overview) [Zhou 2011]
Natural substrates and products in Gallus gallus: NADPH + H+ + cytochrome c -> NADP+ + reduced cytochrome c [Zhou 2011]
Substrates and products in Gallus gallus: 2 ferricytochrome c + NADPH -> 2 ferrocytochrome c + NADP+ + H+ [Kulkoski 1979]; ferricytochrome c + NADH + H+ <=> ferrocytochrome c + NAD+ [Kulkoski 1979]; ferricytochrome c + NADPH + H+ <=> ferrocytochrome c + NADP+ [Kulkoski 1979]
Cofactors in Gallus gallus: FAD [Kulkoski 1979, Zhou 2011]; FMN [Kulkoski 1979, Zhou 2011]; NADPH [Kulkoski 1979, Zhou 2011]
KM in Gallus gallus: 0.0017 mM for NADPH (mitochondrial reductase) [Kulkoski 1979]; 0.0034 mM for ferricytochrome c (mitochondrial reductase) [Kulkoski 1979]; 0.0055 mM for NADPH (microsomal reductase) [Kulkoski 1979]; 0.0105 mM for ferricytochrome c (microsomal reductase) [Kulkoski 1979]; 0.0133 mM for NADH (microsomal reductase) [Kulkoski 1979]; 20 mM for NADH (mitochondrial reductase) [Kulkoski 1979]; kinetic mechanism, overview [Zhou 2011]
Specific activity in Gallus gallus: 0.788 µmol/min/mg (mitochondria) [Kulkoski 1979]
Function in Gallus gallus: evolution (chicken POR shares high homology with other vertebrates PORs and possesses the conserved binding domains of FAD, FMN, and NADPH) [Zhou 2011]
Localisation in Gallus gallus: microsome [Kulkoski 1979]; mitochondrial outer membrane (outer membrane of vitamin D3-deficient mitochondrion) [Kulkoski 1979]
Source tissue in Gallus gallus: kidney [Kulkoski 1979]; liver [Zhou 2011]
pH optimum in Gallus gallus: 7.8-8 [Kulkoski 1979]; 7.7 (assay at) [Zhou 2011]
Temperature optimum in Gallus gallus: 37 °C (assay at) [Zhou 2011]
Cloning in Gallus gallus: DNA and amino acid sequence determination and analysis, sequence comparisons, the enzyme shows highly conserved exon/intron organization structure, functional expression in Escherichia coli membranes [Zhou 2011]
Purification in Gallus gallus: mitochondria [Kulkoski 1979]
Natural substrates and products in Chilo suppressalis: NADPH + H+ + cytochrome c -> NADP+ + reduced cytochrome c [Liu 2013]
Cofactors in Chilo suppressalis: FAD [Liu 2013]; FMN [Liu 2013]; NADPH [Liu 2013]
KM in Chilo suppressalis: CsCPR displays Michaelis-Menten behavior with respect to both cytochrome c and NADPH [Liu 2013]
Function in Chilo suppressalis: physiological function (NADPH-cytochrome P450 reductase is one of the most important components of the cytochrome P450 enzyme system. It catalyzes electron transfer from NADPH to all known P450s, thus plays central roles not only in the metabolism of exogenous xenobiotics but also in the regulation of endogenous hormones in insects) [Liu 2013]
Localisation in Chilo suppressalis: membrane (bound, the N-terminal membrane anchor is functionally dispensable) [Liu 2013]
Source tissue in Chilo suppressalis: blood vessel (dorsal) [Liu 2013]; fat body [Liu 2013]; head [Liu 2013]; integument [Liu 2013]; leg [Liu 2013]; malpighian tubule [Liu 2013]; midgut [Liu 2013]; tissue- and developmental stage-dependent expression analysis of CsCPR mRNA by real-time quantitative PCR. The enzyme is exxpressed in the digestive, metabolic, and olfactory organs of the larvae and adults, overview [Liu 2013]; nerve [Liu 2013]; thorax [Liu 2013]; trachea [Liu 2013]; wing [Liu 2013]
Subunits in Chilo suppressalis: x * 76000, recombinant N-terminally truncated and His6-tagged protein, SDS-PAGE, x * 77600, about, sequence calculation [Liu 2013]
Molecular weight in Chilo suppressalis: 76000 Da (x * 76000, recombinant N-terminally truncated and His6-tagged protein, SDS-PAGE, x * 77600, about, sequence calculation) [Liu 2013]; 77600 Da (x * 76000, recombinant N-terminally truncated and His6-tagged protein, SDS-PAGE, x * 77600, about, sequence calculation) [Liu 2013]
pH optimum in Chilo suppressalis: 7.5 (assay at) [Liu 2013]
Temperature optimum in Chilo suppressalis: 25 °C (assay at) [Liu 2013]
pI in Chilo suppressalis: 5.6 (sequence calculation) [Liu 2013]
Cloning in Chilo suppressalis: gene CsCPR, real-time quantitative PCR expression analysis and phylogenetic tree, heterologous expression of N-terminally truncated and His6-tagged protein in Escherichia coli Rosetta (DE3) cells [Liu 2013]
Purification in Chilo suppressalis: recombinant N-terminally truncated and His6-tagged protein from Escherichia coli Rosetta (DE3) cells to over 90% purity [Liu 2013]
Substrates and products in Alburnus tarichi: NADPH + H+ + ferricytochrome c -> NADP+ + ferrocytochrome c [Kuzu 2015]
Cofactors in Alburnus tarichi: FAD [Kuzu 2015]; FMN [Kuzu 2015]
Metals and ions in Alburnus tarichi: As5+ (activates) [Kuzu 2015]; Ca2+ (activates) [Kuzu 2015]; Co2+ (activates) [Kuzu 2015]; Mn2+ (activates) [Kuzu 2015]; Pb2+ , Fe3+ , Ni2+ , Cd2+ , Zn2+ , and Tl+ do not have any effect on enzyme activity [Kuzu 2015]
Inhibitors (-) in Alburnus tarichi: Ag+ (competitive inhibition) [Kuzu 2015]; Cu2+ (competitive inhibition) [Kuzu 2015]; Hg2+ (competitive inhibition) [Kuzu 2015]; benzalkonium chloride and acriavine do not show any effect on enzyme activity [Kuzu 2015]
Ki in Alburnus tarichi: 0.00136 mM for Hg2+ (at pH 8.0 and 50°C) [Kuzu 2015]; 0.0016 mM for Ag+ (at pH 8.0 and 50°C) [Kuzu 2015]; 0.27979 mM for Cu2+ (at pH 8.0 and 50°C) [Kuzu 2015]
IC50 in Alburnus tarichi: 0.0021936 mM for Hg2+ (at pH 8.0 and 50°C) [Kuzu 2015]; 0.0029877 mM for Ag+ (at pH 8.0 and 50°C) [Kuzu 2015]; 0.39766 mM for Cu2+ (at pH 8.0 and 50°C) [Kuzu 2015]
KM in Alburnus tarichi: 0.005208 mM for NADPH (at pH 8.0 and 50°C) [Kuzu 2015]; 0.01282 mM for ferricytochrome c (at pH 8.0 and 50°C) [Kuzu 2015]
Localisation in Alburnus tarichi: microsome [Kuzu 2015]
Source tissue in Alburnus tarichi: liver [Kuzu 2015]
Subunits in Alburnus tarichi: x * 70000, SDS-PAGE [Kuzu 2015]
pH optimum in Alburnus tarichi: 8 [Kuzu 2015]
Temperature optimum in Alburnus tarichi: 50 °C [Kuzu 2015]
Thermal stability in Alburnus tarichi: 7.6 °C (the enzyme remains stable at pH 7.6 after 24 h) [Kuzu 2015]
Purification in Alburnus tarichi: DEAE-cellulose column chromatography [Kuzu 2015]
Natural substrates and products in Withania somnifera: NADPH + H+ + cytochrome c -> NADP+ + reduced cytochrome c [Rana 2013]
Cofactors in Withania somnifera: NADPH [Rana 2013]
KM in Withania somnifera: Michaelis-Menten kinetics [Rana 2013]; 0.00506 mM for NADPH (purified recombinant enzyme, pH 7.8, 25°C) [Rana 2013]; 0.00648 mM for NADPH (purified recombinant enzyme, pH 7.8, 25°C) [Rana 2013]
Specific activity in Withania somnifera: 6.83 µmol/min/mg (purified recombinant enzyme, pH 7.8, 25°C) [Rana 2013]; 7.56 µmol/min/mg (purified recombinant enzyme, pH 7.8, 25°C) [Rana 2013]
Function in Withania somnifera: evolution (grouping of dual Cytochrome P450 reductases, CPRs, is in accordance with class I and class II of eudicotyledon CPRs, overview) [Rana 2013]; metabolism (involvement of the enzyme in the withanolide biosynthesic pathway, overview) [Rana 2013]; physiological function (cytochrome P450 reductase is the most imperative redox partner of multiple P450s involved in primary and secondary metabolite biosynthesis) [Rana 2013]
Expression in Withania somnifera: up-regulated (WsCPR1 is uninducible while WsCPR2 transcript level increase in a time-dependent manner after elicitor treatments, e.g. by methyljasmonate or salicylic acid) [Rana 2013]
Localisation in Withania somnifera: membrane (the enzyme contains membrane anchor regions) [Rana 2013]; microsome [Rana 2013]
Source tissue in Withania somnifera: berry [Rana 2013]; flower [Rana 2013]; leaf [Rana 2013]; higher expression level of WsCPR2 in comparison to WsCPR1 [Rana 2013]; root [Rana 2013]; stem [Rana 2013]
pH optimum in Withania somnifera: 7.8 (assay at) [Rana 2013]
Temperature optimum in Withania somnifera: 25 °C (assay at) [Rana 2013]
Cloning in Withania somnifera: WsCPR1, phylogenetic analysis and quantitative real-time PCR expression analysis, expression of GST-tagged enzyme in Escherichia coli strain BL21 (DE3) [Rana 2013]; WsCPR2, phylogenetic analysis and quantitative real-time PCR expression analysis, expression of GST-tagged enzyme in Escherichia coli strain BL21 (DE3) [Rana 2013]
Purification in Withania somnifera: WsCPR1, recombinant GST-tagged enzyme from Escherichia coli strain BL21(DE3) by affinity chromatography, cleavage of the tag by thrombin, and elimination of thrombin by benzymedene beads [Rana 2013]; WsCPR2, recombinant GST-tagged enzyme from Escherichia coli strain BL21(DE3) by affinity chromatography, cleavage of the tag by thrombin, and elimination of thrombin by benzymedene beads [Rana 2013]
Natural substrates and products in Phanerodontia chrysosporium: 2 ferricytochrome P450 + NADPH -> 2 ferrocytochrome P450 + NADP+ + H+ (transfer of electrons during the CYP catalytic cycle) [Warrilow 2002]
Substrates and products in Phanerodontia chrysosporium: 2 ferricytochrome c + NADPH -> 2 ferrocytochrome c + NADP+ + H+ [Warrilow 2002]
Cofactors in Phanerodontia chrysosporium: FAD (together with FMN) [Warrilow 2002]; FMN (together with FAD) [Warrilow 2002]; NADPH [Warrilow 2002]
KM in Phanerodontia chrysosporium: 0.0019 mM for NADPH (full length enzyme, pH 7.8, 25°C) [Warrilow 2002]; 0.0022 mM for NADPH (truncated enzyme, pH 7.8, 25°C) [Warrilow 2002]; 0.011 mM for ferricytochrome c (full length enzyme, pH 7.8, 25°C) [Warrilow 2002]; 0.012 mM for ferricytochrome c (truncated enzyme, pH 7.8, 25°C) [Warrilow 2002]
kcat in Phanerodontia chrysosporium: 19 s-1 for ferricytochrome c (full length enzyme, pH 7.8, 25°C) [Warrilow 2002]; 42 s-1 for ferricytochrome c (truncated enzyme, pH 7.8, 25°C) [Warrilow 2002]
Specific activity in Phanerodontia chrysosporium: 3.27 µmol/min/mg (purified full length enzyme, pH 7.8, 25°C) [Warrilow 2002]; 14.76 µmol/min/mg (purified truncated enzyme, pH 7.8, 25°C) [Warrilow 2002]
Localisation in Phanerodontia chrysosporium: membrane [Warrilow 2002]
Variants in Phanerodontia chrysosporium: DELTA1-23 (truncated enzyme) [Warrilow 2002]
Molecular weight in Phanerodontia chrysosporium: 79300 Da (theoretical mass, truncated enzyme) [Warrilow 2002]; 81600 Da (theoretical mass, full length enzyme) [Warrilow 2002]; 85900 Da (SDS-PAGE, truncated enzyme) [Warrilow 2002]; 88200 Da (SDS-PAGE, full length enzyme) [Warrilow 2002]
Storage in Phanerodontia chrysosporium: -80°C, 20 mM phosphate buffer, pH 7.5, 20% glycerol [Warrilow 2002]
Cloning in Phanerodontia chrysosporium: native and truncated form expressed in Escherichia coli BL21(DE3)pLysS as His tag fusion protein [Warrilow 2002]
Purification in Phanerodontia chrysosporium: recombinant enzymes using His-tag [Warrilow 2002]
Natural substrates and products in Coleus scutellarioides: 2 ferricytochrome c + NADPH -> 2 ferrocytochrome c + NADP+ + H+ [Jensen 2010]; 2 ferricytochrome P450 + NADPH -> 2 ferrocytochrome P450 + NADP+ + H+ [Jensen 2010]
Substrates and products in Coleus scutellarioides: 2 ferricytochrome c + NADPH -> 2 ferrocytochrome c + NADP+ + H+ [Eberle 2009]; NADPH + H+ + 2 oxidized cytochrome c -> NADP+ + 2 reduced cytochrome c [Eberle 2009]
Cofactors in Coleus scutellarioides: FAD [Eberle 2009, Jensen 2010]; FAD (the highest increase of 34% is measured after addition of 0.01 mM FAD) [Eberle 2009]; FMN [Eberle 2009, Jensen 2010]; NADPH [Eberle 2009, Jensen 2010]
KM in Coleus scutellarioides: 0.05 mM for NADPH [Eberle 2009]; 0.05 mM for NADPH (recombinant yeast microsomal CPR, pH 7.5, 35°C) [Eberle 2009]; 0.215 mM for NADPH (recombinant yeast internal CPR, pH 7.5, 35°C) [Eberle 2009]
Specific activity in Coleus scutellarioides: 0.52 µmol/min/mg [Eberle 2009]
Localisation in Coleus scutellarioides: endoplasmic reticulum [Jensen 2010]; membrane (CPR is membrane-bound) [Jensen 2010]
Source tissue in Coleus scutellarioides: flower [Jensen 2010]; leaf [Jensen 2010]; root [Jensen 2010]; stem [Jensen 2010]
Subunits in Coleus scutellarioides: x * 78300, calculated [Eberle 2009]
Molecular weight in Coleus scutellarioides: 78300 Da (calculated from amino acid sequence) [Eberle 2009]
pH optimum in Coleus scutellarioides: 7.5 [Eberle 2009]
Temperature optimum in Coleus scutellarioides: 35 °C [Eberle 2009]
Cloning in Coleus scutellarioides: expressed in Escherichia coli strain TOP10 and coexpressed with CYP98A14 in Saccharomyces cerevisiae strain INV Sc1 [Eberle 2009]
Substrates and products in Cavia porcellus: 2 ferricytochrome c + NADPH -> 2 ferrocytochrome c + NADP+ + H+ (additional electron acceptor: nitroblue tetrazolium salt) [Sakane 1984]; 2 ferricytochrome c + NADPH -> 2 ferrocytochrome c + NADP+ + H+ (additional electron acceptor: menadione) [Sakane 1984]; 2 ferricytochrome c + NADPH -> 2 ferrocytochrome c + NADP+ + H+ (additional electron acceptor: 2,6-dichlorophenolindophenol) [Sakane 1984]; NADH + H+ + ferricytochrome c <=> NAD+ + ferrocytochrome c [Sakane 1984]; NADPH + H+ + menadione <=> NADP+ + menadiol [Sakane 1984]; NADPH + O2 -> NADP+ + O2- (slow reaction, presence of menadione, or duroquinone, or vitamin K3 essential; product: replacement of NADPH by NADH lowers the O2- generation) [Sakane 1984]; NADPH + O2 -> NADP+ + O2- (slow reaction, presence of menadione, or duroquinone, or vitamin K3 essential; product: superoxide anion) [Sakane 1984]; 2 ferricytochrome c + NADPH -> 2 ferrocytochrome c + NADP+ + H+ [Kitada 1980]; N-demethylation of benzphetamine [Kitada 1980]
Inhibitors (-) in Cavia porcellus: 2,6-dichlorophenolindophenol (formation of superoxide anion, in the presence of menadione) [Sakane 1984]; EDTA (reduction of cytochrome c and formation of superoxide anion) [Sakane 1984]; N-ethylmaleimide (reduction of cytochrome c and formation of superoxide anion) [Sakane 1984]; quercetin (reduction of cytochrome c and formation of superoxide anion) [Sakane 1984]
KM in Cavia porcellus: O2-generation [Sakane 1984]; 0.0053 mM for menadione [Sakane 1984]; 0.025 mM for NADPH [Sakane 1984]; 0.23 mM for NADH [Sakane 1984]
Specific activity in Cavia porcellus: 0.68 µmol/min/mg [Sakane 1984]; 34.2 µmol/min/mg [Kitada 1980]
Localisation in Cavia porcellus: plasma membrane [Sakane 1984]; microsome [Kitada 1980]
Source tissue in Cavia porcellus: liver [Kitada 1980]
pH optimum in Cavia porcellus: 7-7.4 (O2- generation) [Sakane 1984]
Thermal stability in Cavia porcellus: 100 °C (10 min, inhibition of O2-formation) [Sakane 1984]
Purification in Cavia porcellus: solubilization with 0.2% Triton X-100, gel filtration on Sephacryl S-300 and affinity chromatography on 2',5'-ADP agarose [Sakane 1984]
Renaturation in Cavia porcellus: reconstitution of N-demethylation of benzphetamine [Kitada 1980]
Natural substrates and products in Centaurium erythraea: 2 ferricytochrome c + NADPH -> 2 ferrocytochrome c + NADP+ + H+ [Jensen 2010]; 2 ferricytochrome P450 + NADPH -> 2 ferrocytochrome P450 + NADP+ + H+ [Jensen 2010]
Substrates and products in Centaurium erythraea: NADPH + H+ + 2 oxidized cytochrome c -> NADP+ + 2 reduced cytochrome c [Schwarz 2009]
Cofactors in Centaurium erythraea: FAD [Jensen 2010]; FMN [Jensen 2010]; NADPH [Jensen 2010]
Specific activity in Centaurium erythraea: 4 µmol/min/mg [Schwarz 2009]
Localisation in Centaurium erythraea: microsome [Schwarz 2009]; endoplasmic reticulum [Jensen 2010]; membrane (CPR is membrane-bound) [Jensen 2010]
Source tissue in Centaurium erythraea: flower [Jensen 2010]; leaf [Jensen 2010]; root [Jensen 2010]; stem [Jensen 2010]
Post-translational modification in Centaurium erythraea: glycoprotein (79000 Da and 81000 Da isoforms) [Schwarz 2009]
Subunits in Centaurium erythraea: x * 77000, x * 79000, x * 81000, SDS-PAGE [Schwarz 2009]
Molecular weight in Centaurium erythraea: 77000 Da (x * 77000, x * 79000, x * 81000, SDS-PAGE) [Schwarz 2009]; 79000 Da (x * 77000, x * 79000, x * 81000, SDS-PAGE) [Schwarz 2009]; 81000 Da (x * 77000, x * 79000, x * 81000, SDS-PAGE) [Schwarz 2009]
Substrates and products in Nitrobacter winogradskyi: 2 ferricytochrome c + NADPH -> 2 ferrocytochrome c + NADP+ + H+ (additional electron acceptor: duroquinone) [Kurokawa 1987]; 2 ferricytochrome c + NADPH -> 2 ferrocytochrome c + NADP+ + H+ (additional electron acceptor: benzylviologen) [Kurokawa 1987]; 2 ferricytochrome c + NADPH -> 2 ferrocytochrome c + NADP+ + H+ (additional electron acceptor: menadione) [Kurokawa 1987]; 2 ferricytochrome c + NADPH -> 2 ferrocytochrome c + NADP+ + H+ (additional electron acceptor: 2,6-dichlorophenolindophenol) [Kurokawa 1987]; 4-nitroacetophenone + NADPH + H+ <=> ? [Kurokawa 1987]
Cofactors in Nitrobacter winogradskyi: FAD (1 mol per subunit) [Kurokawa 1987]; FMN (0.87 nmol per mg protein) [Kurokawa 1987]; NADH (less effective than NADPH) [Kurokawa 1987]; NADPH [Kurokawa 1987]
Activators (+) in Nitrobacter winogradskyi: spinach ferredoxin (stimulation of the NADPH-reduction of cytochrome c-550 and horse cytochrome c) [Kurokawa 1987]
Inhibitors (-) in Nitrobacter winogradskyi: NAD+ (cosubstrate NADH) [Kurokawa 1987]; NADP+ (cosubstrate NADPH) [Kurokawa 1987]
KM in Nitrobacter winogradskyi: 0.00189 mM for NADPH [Kurokawa 1987]; 1.4 mM for 4-Nitroacetophenone (electron donor NADH, electron acceptor dichlorophenolindophenol) [Kurokawa 1987]
Specific activity in Nitrobacter winogradskyi: 8.64 µmol/min/mg (electron acceptor: dichlorophenolindophenol) [Kurokawa 1987]
Localisation in Nitrobacter winogradskyi: cytosol [Kurokawa 1987]
Subunits in Nitrobacter winogradskyi: dimer (2 * 36000, SDS-PAGE) [Kurokawa 1987]; N-terminal amino acid sequence is 27% homologous to that of the Spirulina ferredoxin-NADP reductase [Kurokawa 1987]
Molecular weight in Nitrobacter winogradskyi: 36000 Da (2 * 36000, SDS-PAGE) [Kurokawa 1987]; 70000 Da (gel filtration) [Kurokawa 1987]
Natural substrates and products in Bos taurus: 2 ferricytochrome P450 + NADPH -> 2 ferrocytochrome P450 + NADP+ + H+ (component of the cytochrome P450 dependent monooxygenase system) [Arinc 2002]
Substrates and products in Bos taurus: 2 ferricytochrome c + NADPH -> 2 ferrocytochrome c + NADP+ + H+ [Arinc 2002]; benzphetamine -> ? (demethylation in the presence of added lipid) [Arinc 2002]; cocaine -> ? (demethylation in the presence of added lipid) [Arinc 2002]
Cofactors in Bos taurus: FAD (together with FMN) [Arinc 2002]; FMN (together with FAD) [Arinc 2002]; NADPH [Arinc 2002]
KM in Bos taurus: 0.048 mM for ferricytochrome c (pH 7.7) [Arinc 2002]
Specific activity in Bos taurus: 14.5 µmol/min/mg (purified enzyme with cytochrome c as substrate, pH 7.7) [Arinc 2002]
Localisation in Bos taurus: membrane [Arinc 2002]; microsome [Arinc 2002]
Source tissue in Bos taurus: liver [Arinc 2002]
Molecular weight in Bos taurus: 76000 Da (SDS-PAGE) [Arinc 2002]
pH optimum in Bos taurus: 7.4-7.8 [Arinc 2002]
Thermal stability in Bos taurus: 37 °C (85% loss of activity within 1 h without added glycerol, 54% loss of activity within 1 h in the presence of 20% glycerol) [Arinc 2002]
Stability in Bos taurus: 20% glycerol stabilizes enzyme [Arinc 2002]
Natural substrates and products in Starmerella apicola: NADPH + H+ + cytochrome c -> NADP+ + reduced cytochrome c [Girhard 2013]
Cofactors in Starmerella apicola: FAD [Girhard 2013]; FMN [Girhard 2013]; CPR is a diflavin protein containing the flavin cofactors FAD, accepting hydride ions from NADPH, and FMN, accepting single electrons from FAD and reducing the heme center of the P450 monooxygenase domain [Girhard 2013]; NADPH [Girhard 2013]
KM in Starmerella apicola: Michaelis-Menten kinetics [Girhard 2013]; 0.0138 mM for cytochrome c (pH 7.5, 25°C) [Girhard 2013]
kcat in Starmerella apicola: 31.92 s-1 for cytochrome c (pH 7.5, 25°C) [Girhard 2013]
Function in Starmerella apicola: CPR is a diflavin protein containing the flavin cofactors FAD, accepting hydride ions from NADPH, and FMN, accepting single electrons from FAD and reducing the heme center of the P450 monooxygenase domain [Girhard 2013]
Variants in Starmerella apicola: truncation f the N-terminal putative membrane anchor leads to increased activity in reducing cytochrome c as compared to the wild-type enzyme, overview [Girhard 2013]
Subunits in Starmerella apicola: x * 76068, sequence calculation [Girhard 2013]
Molecular weight in Starmerella apicola: 76068 Da (x * 76068, sequence calculation) [Girhard 2013]
pH optimum in Starmerella apicola: 7.5 (assay at) [Girhard 2013]
Temperature optimum in Starmerella apicola: 25 °C (assay at) [Girhard 2013]
pI in Starmerella apicola: 6 (sequence calculation) [Girhard 2013]
Cloning in Starmerella apicola: gene cpr, DNA and amino acid sequence determination and analysis, expression of the N-terminally truncated and His6-tagged enzyme, lacking the putative membrane anchor, in Escherichia coli strain BL21 (DE3) [Girhard 2013]
Purification in Starmerella apicola: recombinant N-terminally truncated and His6-tagged enzyme, lacking the putative membrane anchor, from Escherichia coli strain BL21 (DE3) by nickel affinity chromatography and gel filtration to over 98% purity [Girhard 2013]

Enzyme: EC 1.6.2.4: NADPH-hemoprotein reductase.
Protein in Catharanthus roseus: studied in [Madyastha 1979, Jensen 2010]
Names used in Catharanthus roseus: CPR [Jensen 2010]; NADPH-cytochrome P450 oxidoreductase [Jensen 2010]
Protein in Spodoptera eridania: southern armyworm [Crankshaw 1979]
Protein in Gallus gallus: studied in [Kulkoski 1979]; F1P2T2 [Zhou 2011]
Names used in Gallus gallus: NADPH-cytochrome P450 oxidoreductase [Zhou 2011]; POR [Zhou 2011]
Protein in Chilo suppressalis: CPR (R4UB73) (gene CsCPR) [Liu 2013]
Names used in Chilo suppressalis: CPR [Liu 2013]; NADPH-cytochrome P450 reductase [Liu 2013]
Protein in Alburnus tarichi: studied in [Kuzu 2015]
Names used in Alburnus tarichi: CPR [Kuzu 2015]; cytochrome P450 reductase [Kuzu 2015]
Protein in Withania somnifera: D6P3J1, CPR1 (I1E3I6) (D6P3J1: WsCPR2; WsCPR2; CPR1 (I1E3I6): WsCPR1; WsCPR1) [Rana 2013]
Names used in Withania somnifera: NADPH-cytochrome P450 reductase [Rana 2013]; WsCPR1 [Rana 2013]; WsCPR2 [Rana 2013]
Protein in Phanerodontia chrysosporium: studied in [Warrilow 2002]; CPR (Q9HDG2) [Lah 2008]
Names used in Phanerodontia chrysosporium: NADPH-cytochrome P450 reductase [Warrilow 2002]; NADPH-ferrihemoprotein reductase [Warrilow 2002]; NADPH:ferrihemoprotein oxidoreductase [Warrilow 2002]; cytochrome P450 reductase [Lah 2008]
Protein in Coleus scutellarioides: cpr (C0Z3X6) [Eberle 2009]; studied in [Jensen 2010]
Names used in Coleus scutellarioides: CPR [Eberle 2009, Jensen 2010]; NADPH:cytochrome P450 reductase [Eberle 2009]; NADPH-cytochrome P450 oxidoreductase [Jensen 2010]
Protein in Cavia porcellus: studied in [Sakane 1984, Kitada 1980]
Protein in Centaurium erythraea: Q6PLI6 [Schwarz 2009]; studied in [Jensen 2010]
Names used in Centaurium erythraea: NADPH-cytochrome P450 reductase [Schwarz 2009]; CPR [Jensen 2010]; NADPH-cytochrome P450 oxidoreductase [Jensen 2010]
Protein in Nitrobacter winogradskyi: studied in [Kurokawa 1987]
Protein in Bos taurus: studied in [Arinc 2002]
Names used in Bos taurus: NADPH-cytochrome P450 reductase [Arinc 2002]; NADPH-ferrihemoprotein reductase [Arinc 2002]; NADPH:ferrihemoprotein oxidoreductase [Arinc 2002]
Protein in Starmerella apicola: CPR (H2ER12) (gene cpr) [Girhard 2013]
Names used in Starmerella apicola: CPR [Girhard 2013]; cytochrome P450-diflavin reductase [Girhard 2013]

References:
[Kurokawa 1987] Kurokawa, T.; Fukumori, Y.; Yamanaka, T. Purification of a flavoprotein having NADPH-cytochrome c reductase and transhydrogenase activities from Nitrobacter winogradskyi and its molecular and enzymatic properties (1987), Arch. Microbiol., 148, 95-99.
[Sakane 1984] Sakane, F.; Takahashi, K.; Koyama, J. Purification and characterization of a membrane-bound NADPH-cytochrome c reductase capable of catalyzing menadione-dependent O2- formation in guinea pig polymorphonuclear leukocytes (1984), J. Biochem., 96, 671-678.
[Crankshaw 1979] Crankshaw, D.L.; Hetnarski, K.; Wilkinson, C.F. Purification and characterization of NADPH--cytochrome c reductase from the midgut of the southern armyworm (Spodoptera eridania) (1979), Biochem. J., 181, 593-605.
[Madyastha 1979] Madyastha, K.M.; Coscia, C.J. Detergent-solubilized NADPH-cytochrome c(P-450) reductase from the higher plant, Catharanthus roseus. Purification and characterization (1979), J. Biol. Chem., 254, 2419-2427.
[Kulkoski 1979] Kulkoski, J.A.; Weber, J.L.; Ghazarian, J.G. NADPH-cytochrome c reductase in outer membrane of kidney mitochondria. Purification and properties (1979), Arch. Biochem. Biophys., 192, 539-547.
[Kitada 1980] Kitada, M.; Yamazaki, C.; Hirota, K.; Kitagawa, H. Purification of cytochrome P-450 from liver microsomes of phenobarbital-treated guinea pigs (1980), Biochem. Biophys. Res. Commun., 93, 1020-1026.
[Warrilow 2002] Warrilow, A.G.; Lamb, D.C.; Kelly, D.E.; Kelly, S.L. Phanerochaete chrysosporium NADPH-cytochrome P450 reductase kinetic mechanism (2002), Biochem. Biophys. Res. Commun., 299, 189-195.
[Arinc 2002] Arinc, E.; Celik, H. Biochemical characteristics of purified beef liver NADPH-cytochrome P450 reductase (2002), J. Biochem. Mol. Toxicol., 16, 286-297.
[Lah 2008] Lah, L.; Krasevec, N.; Trontelj, P.; Komel, R. High diversity and complex evolution of fungal cytochrome P450 reductase: cytochrome P450 systems (2008), Fungal Genet. Biol., 45, 446-458.
[Schwarz 2009] Schwarz, H.; Liu, B.; Peters, S.; Barillas, W.; Beerhues, L. Purification, cDNA cloning and functional expression of NADPH-cytochrome P450 reductase from Centaurium erythraea cell cultures (2009), Plant Biol., 11, 300-306.
[Eberle 2009] Eberle, D.; Ullmann, P.; Werck-Reichhart, D.; Petersen, M. cDNA cloning and functional characterisation of CYP98A14 and NADPH:cytochrome P450 reductase from Coleus blumei involved in rosmarinic acid biosynthesis (2009), Plant Mol. Biol., 69, 239-253.
[Jensen 2010] Jensen, K.; Moller, B.L. Plant NADPH-cytochrome P450 oxidoreductases (2010), Phytochemistry, 71, 132-141.
[Girhard 2013] Girhard, M.; Tieves, F.; Weber, E.; Smit, M.S.; Urlacher, V.B. Cytochrome P450 reductase from Candida apicola: versatile redox partner for bacterial P450s (2013), Appl. Microbiol. Biotechnol., 97, 1625-1635.
[Liu 2013] Liu, S.; Liang, Q.M.; Huang, Y.J.; Yuan, X.; Zhou, W.W.; Qiao, F.; Cheng, J.; Gurr, G.M.; Zhu, Z.R. Cloning, functional characterization, and expression profiles of NADPH-cytochrome P450 reductase gene from the Asiatic rice striped stem borer, Chilo suppressalis (Lepidoptera: Pyralidae) (2013), Comp. Biochem. Physiol. B, 166, 225-231.
[Zhou 2011] Zhou, X.; Li, M.; Sheng, C.; Qiu, X. NADPH-cytochrome P450 oxidoreductase from the chicken (Gallus gallus): sequence characterization, functional expression and kinetic study (2011), Comp. Biochem. Physiol. C, 153, 53-59.
[Rana 2013] Rana, S.; Lattoo, S.K.; Dhar, N.; Razdan, S.; Bhat, W.W.; Dhar, R.S.; Vishwakarma, R. NADPH-cytochrome P450 reductase: molecular cloning and functional characterization of two paralogs from Withania somnifera (L.) dunal (2013), PLoS ONE, 8, e57068.
[Kuzu 2015] Kuzu, M.; Ciftci, M. Purification and characterization of NADPH-cytochrome P450 reductase from lake van fish liver microsomes and investigation of some chemical and metals effects on the enzyme activity (2015), Turk. J. Chem., 39, 149-158 .